N-acetylneuraminate degradation in Escherichia coli O17:K52:H18 (strain UMN026 / ExPEC)

Class: Amino-sugar metabolism

Sub-pathway: D-fructose 6-phosphate from N-acetylneuraminate
Step 3 of 5: N-acetylmannosamine-6-phosphate 2-epimerase, gene nanE (ECUMN_3697), UniProt B7NDK1, EC 5.1.3.9
  an N-acyl-D-mannosamine 6-phosphate => an N-acyl-D-glucosamine 6-phosphate [RHEA:23932]
  aldehydo-N-acetyl-D-mannosamine 6-phosphate => N-acetyl-D-glucosamine 6-phosphate [RHEA:25257]
  Evidence for the pathway: by sequence model
Step 5 of 5: Glucosamine-6-phosphate deaminase, gene nagB (ECUMN_0763), UniProt B7N9S4, EC 3.5.99.6
  alpha-D-glucosamine 6-phosphate + H2O = beta-D-fructose 6-phosphate + NH4(+) [RHEA:12172]
  Regulation: Allosterically activated by N-acetylglucosamine 6-phosphate (GlcNAc6P).
  Evidence for the pathway: by sequence model
